Enzyme: D-erythritol 1-phosphate dehydrogenase
EC 1.1.1.402
Class: Oxidoreductases > Acting on the CH-OH group of donors > With NAD+ or NADP+ as acceptor
Systematic name: D-erythritol-1-phosphate 2-oxidoreductase
Also called: eryB (gene name)

Reaction:
  D-erythritol 1-phosphate + NADP+ = D-erythrulose 1-phosphate + NADPH + H+

Reactions in KEGG:
  D-Erythritol 1-phosphate + NADP+ <=> D-Erythrulose 1-phosphate + NADPH + H+ (R11341)

Substrates:
  D-erythritol 1-phosphate; NADP+

Products:
  D-erythrulose 1-phosphate; NADPH; H+

Comment:
  The enzyme, characterized from the pathogenic bacterium Brucella abortus, which causes brucellosis in livestock, participates in erythritol catabolism.

Orthologs:
  D-erythritol 1-phosphate dehydrogenase (eryB, K21054)

History:
  EC 1.1.1.402 created 2016

References:
  Sperry JF and Robertson DC. Erythritol catabolism by Brucella abortus. J Bacteriol 121:619-30 (1975) PMID:163226
  Sangari FJ et al. The genes for erythritol catabolism are organized as an inducible operon in Brucella abortus. Microbiology 146 ( Pt 2):487-95 (2000) PMID:10708387
  Barbier T et al. Erythritol feeds the pentose phosphate pathway via three new isomerases leading to D-erythrose-4-phosphate in Brucella. Proc Natl Acad Sci U S A 111:17815-20 (2014) PMID:25453104
